Pathway: pyruvate fermentation
Organism: Lactococcus lactis subsp. lactis (strain IL1403) (Streptococcus lactis)

Class: Fermentation

Sub-pathway: formate from pyruvate
Step 1 of 1: Formate acetyltransferase, gene pfl (LL0664), UniProt O32797, EC 2.3.1.54
  formate + acetyl-CoA = pyruvate + CoA [RHEA:11844]
  Location: Cytoplasm
